Reaction catalysed:
- GDP-mannose + (glucomannan)n = GDP + (glucomannan)n+1

Swiss-Prot proteins (19 in 3 organisms):
- Arabidopsis thaliana (Mouse-ear cress): CSLA1 (Q84W54), CSLA2 (Q9FNI7), CSLA3 (Q9LQC9), CSLA7 (Q9ZQN8), CSLA9 (Q9LZR3), CSLA10 (Q9LR87), CSLA11 (Q9LF09), CSLA14 (Q84W06), CSLA15 (Q9T0L2)
- Cyamopsis tetragonoloba (Guar) (Cluster bean): ManS (Q6UDF0)
- Oryza sativa subsp. japonica (Rice): CSLA1 (Q7PC76), CSLA2 (Q7PC67), CSLA3 (Q67X45), CSLA4 (Q8S7W0), CSLA5 (Q7PC73), CSLA6 (Q6Z2T9), CSLA7 (Q7XIF5), CSLA9 (Q67VS7), CSLA11 (Q6YWK8)

This is EC 2.4.1.32, glucomannan 4-beta-mannosyltransferase.
Other names: glucomannan-synthase
Class: Transferases (EC 2.-.-.-) > Glycosyltransferases (EC 2.4.-.-) > Hexosyltransferases (EC 2.4.1.-)
